5-oxo-hexahydroquinoline
Homo sapiens, Comparative Toxicogenomics Database, MeSH C000618475

5-oxo-hexahydroquinoline analog results in decreased activity of protein:
- ABCB1 (PMID 30391378)

Interactions in context:
- 5-oxo-hexahydroquinoline analog inhibits the reaction [ABCB1 protein results in increased export of Rhodamine 123] (PMID 30391378)

Effects on cell and tissue processes:
- 5-oxo-hexahydroquinoline analog results in increased response to antineoplastic agent, in Uterus, Cell Line, Tumor (PMID 30391378)
- [5-oxo-hexahydroquinoline analog results in increased response to antineoplastic agent] which results in increased susceptibility to Doxorubicin, in Uterus, Cell Line, Tumor (PMID 30391378)
